Reaction: 2-Dehydropantoate + tNADPH <-> (R)-Pantoate + tNADP+ (SABIO-RK)

Escherichia coli: 2-dehydropantoate 2-reductase (EC 1.1.1.169), panE (P0A9J4). Source: Substrate specificity and kinetic isotope effect analysis of the Eschericia coli ketopantoate reductase (PMID 14503879).
  - 2-Dehydropantoate + tNADPH => tNADP+ + (R)-Pantoate; rate law Michaelis-Menten; pH 7.5, 25 °C; concentration(2-Dehydropantoate) 0.001 M, Km(tNADPH) 1.8e-05 ± 2.6e-06 M